BCR+CD22+PTPRC
Organism: Homo sapiens

Ligands in cell-cell communication lists:
- LGALS9 (Galectin-9): listed by OmniPath ligrecextra; PMID 30120235